# CLK2 (CDC like kinase 2)

Organism: Homo sapiens
Source: PhosphoSitePlus regulatory sites

Modified sites with a known effect (2):
- S34 phosphorylation: HKRRRSRsWSSSSDR | process: apoptosis, altered; cell growth, altered | PMID 20682768
- T127 phosphorylation: RRRRRSRtFSRSSSQ | process: apoptosis, altered; cell growth, altered | PMID 20682768

Protein type: EC 2.7.12.1; KINASE; Kinase, protein; Protein kinase, CMGC; Protein kinase, dual-specificity (non-receptor)
UniProt: P49760
